Left side:
- 1-octadecanoyl-2-(5Z,8Z,11Z,14Z)-eicosatetraenoyl-sn-glycero-3-phosphoethanolamine [1-stearoyl-2-arachidonoyl-sn-glycero-3-phosphoethanolamine zwitterion]: CHEBI:78268; formula C43H78NO8P, charge 0; SMILES CCCCC/C=C\C/C=C\C/C=C\C/C=C\CCCC(=O)O[C@H](COC(=O)CCCCCCCCCCCCCCCCC)COP(=O)([O-])OCC[NH3+]
- L-serine [L-serine zwitterion]: CHEBI:33384; formula C3H7NO3, charge 0; SMILES [NH3+][C@@H](CO)C(=O)[O-]
Right side:
- 1-octadecanoyl-2-(5Z,8Z,11Z,14Z)-eicosatetraenoyl-sn-glycero-3-phosphoserine [1-stearoyl-2-arachidonoyl-sn-glycero-3-phosphoserine(1−)]: CHEBI:78269; formula C44H77NO10P, charge -1; SMILES CCCCC/C=C\C/C=C\C/C=C\C/C=C\CCCC(=O)O[C@H](COC(=O)CCCCCCCCCCCCCCCCC)COP(=O)([O-])OC[C@H]([NH3+])C(=O)[O-]
- ethanolamine [ethanolaminium(1+)]: CHEBI:57603; formula C2H8NO, charge 1; SMILES [NH3+]CCO
Reaction SMILES (left to right): CCCCC/C=C\C/C=C\C/C=C\C/C=C\CCCC(=O)O[C@H](COC(=O)CCCCCCCCCCCCCCCCC)COP(=O)([O-])OCC[NH3+].[NH3+][C@@H](CO)C(=O)[O-]>>CCCCC/C=C\C/C=C\C/C=C\C/C=C\CCCC(=O)O[C@H](COC(=O)CCCCCCCCCCCCCCCCC)COP(=O)([O-])OC[C@H]([NH3+])C(=O)[O-].[NH3+]CCO
Status: approved, chemically balanced.

Enzymes curated in Swiss-Prot (7 proteins, 7 organisms):
- Mus musculus (Mouse): Ptdss2, Phosphatidylserine synthase 2 (Q9Z1X2; physiological direction left-to-right; experimental; PMID:23071296)
- Cricetulus griseus (Chinese hamster) (Cricetulus barabensis griseus): PTDSS2, Phosphatidylserine synthase 2 (O08888; physiological direction left-to-right; by similarity)
- Danio rerio (Zebrafish) (Brachydanio rerio): ptdss2, Phosphatidylserine synthase 2 (E7EY42; physiological direction left-to-right; by similarity)
- Gallus gallus (Chicken): PTDSS1, Phosphatidylserine synthase 2 (E1BYA3; physiological direction left-to-right; by similarity)
- Homo sapiens (Human): PTDSS2, Phosphatidylserine synthase 2 (Q9BVG9; physiological direction left-to-right; by similarity)
- Rattus norvegicus (Rat): Ptdss2, Phosphatidylserine synthase 2 (B2GV22; physiological direction left-to-right; by similarity)
- Xenopus tropicalis (Western clawed frog) (Silurana tropicalis): ptdss2, Phosphatidylserine synthase 2 (Q08D11; physiological direction left-to-right; by similarity)

Literature: PMID:23071296

These participants make up RHEA:41500: 1-octadecanoyl-2-(5Z,8Z,11Z,14Z)-eicosatetraenoyl-sn-glycero-3-phosphoethanolamine + L-serine = 1-octadecanoyl-2-(5Z,8Z,11Z,14Z)-eicosatetraenoyl-sn-glycero-3-phosphoserine + ethanolamine
